formate to trimethylamine N-oxide electron transfer (MetaCyc pathway; reactions matched in BKMS-react)

- formate dehydrogenase-N (EC 1.17.5.3) [Escherichia coli K-12 fdnG]: formate + menaquinone = CO2 + menaquinol
   note: natural substrates
   ids: MetaCyc FORMATEDEHYDROG-RXN; BRENDA BS402645
- no enzyme assigned: trimethylamine N-oxide + H+ + menaquinol = H2O + trimethylamine + menaquinone
   note: natural substrates
   ids: MetaCyc RXN0-5264
Gene names in square brackets are Swiss-Prot proteins with that EC number.